Pathway figure: Overview of the general innate immune response to viral infection
Paper: Interferon-stimulated genes: roles in viral pathogenesis. John W. Schoggins. Curr Opin Virol. ;0:40-46. PMC4077717, F1
Candidate Homo sapiens genes, from OCR of the figure and alias matching: IFNAR2, IFNAR1, IL10RB, TLR3, CGAS, IFI16, TYK2, JAK1, MYD88, MAVS, TBK1, STAT1, IRF9, IRF3, IRF7, MX1, OAS1, PML, IFIT1, ISG15, IFITM1, CH25H, RSAD2, SAMHD1, BST2

Caption: Overview of the general innate immune response to viral infection. Incoming or replicating viral genomes are detected by viral sensors. Adaptor proteins initiate a signaling cascade that results in activation of transcription factors. Type I/III IFNs and are produced and secreted from the infected cell. They act on neighboring cells through the JAK/STAT pathway, leading to widespread ISG induction. The majority of downstream ISGs that have been targeted for deletion in mice are listed in this figure.
